Peptidoglycan biosynthesis in Borreliella burgdorferi (strain ATCC 35210 / DSM 4680 / CIP 102532 / B31) (Borrelia burgdorferi)

Class: Cell wall biogenesis

Member: D-alanine--D-alanine ligase, gene ddl (BB_0200), UniProt O51218, EC 6.3.2.4
  2 D-alanine + ATP = D-alanyl-D-alanine + ADP + phosphate + H(+) [RHEA:11224]
  Cofactors: Mg(2+), Mn(2+)
  Location: Cytoplasm
  Evidence for the pathway: by sequence model
Member: Probable peptidoglycan glycosyltransferase FtsW, gene ftsW (BB_0302), UniProt Q44775, EC 2.4.99.28
  [GlcNAc-(1->4)-Mur2Ac(oyl-L-Ala-gamma-D-Glu-L-Lys-D-Ala-D-Ala)](n)-di-trans,octa-cis-undecaprenyl diphosphate + beta-D-GlcNAc-(1->4)-Mur2Ac(oyl-L-Ala-gamma-D-Glu-L-Lys-D-Ala-D-Ala)-di-trans,octa-cis-undecaprenyl diphosphate = [GlcNAc-(1->4)-Mur2Ac(oyl-L-Ala-gamma-D-Glu-L-Lys-D-Ala-D-Ala)](n+1)-di-trans,octa-cis-undecaprenyl diphosphate + di-trans,octa-cis-undecaprenyl diphosphate + H(+) [RHEA:23708]
  Location: Cell inner membrane; Multi-pass membrane protein
  Evidence for the pathway: by similarity
Member: Phospho-N-acetylmuramoyl-pentapeptide-transferase, gene mraY (BB_0303), UniProt Q44776, EC 2.7.8.13
  UDP-N-acetyl-alpha-D-muramoyl-L-alanyl-gamma-D-glutamyl-meso-2,6-diaminopimeloyl-D-alanyl-D-alanine + di-trans,octa-cis-undecaprenyl phosphate = di-trans,octa-cis-undecaprenyl diphospho-N-acetyl-alpha-D-muramoyl-L-alanyl-D-glutamyl-meso-2,6-diaminopimeloyl-D-alanyl-D-alanine + UMP [RHEA:28386]
  Cofactors: Mg(2+)
  Location: Cell inner membrane; Multi-pass membrane protein
  Function: Catalyzes the initial step of the lipid cycle reactions in the biosynthesis of the cell wall peptidoglycan: transfers peptidoglycan precursor phospho-MurNAc-pentapeptide from UDP-MurNAc-pentapeptide onto the lipid carrier undecaprenyl phosphate, yielding undecaprenyl-pyrophosphoryl-MurNAc-pentapeptide, known as lipid I.
  Evidence for the pathway: by sequence model
Member: UDP-N-acetylglucosamine 1-carboxyvinyltransferase, gene murA (BB_0472), UniProt O51428, EC 2.5.1.7
  phosphoenolpyruvate + UDP-N-acetyl-alpha-D-glucosamine = UDP-N-acetyl-3-O-(1-carboxyvinyl)-alpha-D-glucosamine + phosphate [RHEA:18681]
  Location: Cytoplasm
  Function: Cell wall formation. Adds enolpyruvyl to UDP-N-acetylglucosamine.
  Evidence for the pathway: by sequence model
Member: UDP-N-acetylenolpyruvoylglucosamine reductase, gene murB (BB_0598), UniProt O51544, EC 1.3.1.98
  UDP-N-acetyl-alpha-D-muramate + NADP(+) = UDP-N-acetyl-3-O-(1-carboxyvinyl)-alpha-D-glucosamine + NADPH + H(+) [RHEA:12248]
  Cofactors: FAD
  Location: Cytoplasm
Member: UDP-N-acetylmuramate--L-alanine ligase, gene murC (BB_0817), UniProt O51757, EC 6.3.2.8
  UDP-N-acetyl-alpha-D-muramate + L-alanine + ATP = UDP-N-acetyl-alpha-D-muramoyl-L-alanine + ADP + phosphate + H(+) [RHEA:23372]
  Location: Cytoplasm
  Evidence for the pathway: by sequence model
Member: UDP-N-acetylmuramoylalanine--D-glutamate ligase, gene murD (BB_0585), UniProt O51532, EC 6.3.2.9
  UDP-N-acetyl-alpha-D-muramoyl-L-alanine + D-glutamate + ATP = UDP-N-acetyl-alpha-D-muramoyl-L-alanyl-D-glutamate + ADP + phosphate + H(+) [RHEA:16429]
  Location: Cytoplasm
  Function: Cell wall formation. Catalyzes the addition of glutamate to the nucleotide precursor UDP-N-acetylmuramoyl-L-alanine (UMA).
Member: UDP-N-acetylmuramyl-tripeptide synthetase, gene murE (BB_0201), UniProt O51219, EC 6.3.2.-
  Location: Cytoplasm
  Function: Catalyzes the addition of an amino acid to the nucleotide precursor UDP-N-acetylmuramoyl-L-alanyl-D-glutamate (UMAG) in the biosynthesis of bacterial cell-wall peptidoglycan.
  Evidence for the pathway: by sequence model
Member: UDP-N-acetylmuramoyl-tripeptide--D-alanyl-D-alanine ligase, gene murF (BB_0304), UniProt Q44777, EC 6.3.2.10
  D-alanyl-D-alanine + UDP-N-acetyl-alpha-D-muramoyl-L-alanyl-gamma-D-glutamyl-meso-2,6-diaminopimelate + ATP = UDP-N-acetyl-alpha-D-muramoyl-L-alanyl-gamma-D-glutamyl-meso-2,6-diaminopimeloyl-D-alanyl-D-alanine + ADP + phosphate + H(+) [RHEA:28374]
  Location: Cytoplasm
  Function: Involved in cell wall formation. Catalyzes the final step in the synthesis of UDP-N-acetylmuramoyl-pentapeptide, the precursor of murein.
  Evidence for the pathway: by sequence model
Member: UDP-N-acetylglucosamine--N-acetylmuramyl-(pentapeptide) pyrophosphoryl-undecaprenol N-acetylglucosamine transferase, gene murG (BB_0767), UniProt O51708, EC 2.4.1.227
  di-trans,octa-cis-undecaprenyl diphospho-N-acetyl-alpha-D-muramoyl-L-alanyl-D-glutamyl-meso-2,6-diaminopimeloyl-D-alanyl-D-alanine + UDP-N-acetyl-alpha-D-glucosamine = di-trans,octa-cis-undecaprenyl diphospho-[N-acetyl-alpha-D-glucosaminyl-(1->4)]-N-acetyl-alpha-D-muramoyl-L-alanyl-D-glutamyl-meso-2,6-diaminopimeloyl-D-alanyl-D-alanine + UDP + H(+) [RHEA:31227]
  Location: Cell inner membrane; Peripheral membrane protein; Cytoplasmic side
  Function: Cell wall formation. Catalyzes the transfer of a GlcNAc subunit on undecaprenyl-pyrophosphoryl-MurNAc-pentapeptide (lipid intermediate I) to form undecaprenyl-pyrophosphoryl-MurNAc-(pentapeptide)GlcNAc (lipid intermediate II).
  Evidence for the pathway: by sequence model
Member: Glutamate racemase, gene murI (BB_0100), UniProt O51127, EC 5.1.1.3
  L-glutamate = D-glutamate [RHEA:12813]
  Evidence for the pathway: by sequence model
Member: Probable lipid II flippase MurJ, gene murJ (BB_0810), UniProt O51750
  Location: Cell inner membrane; Multi-pass membrane protein
  Function: Involved in peptidoglycan biosynthesis. Transports lipid-linked peptidoglycan precursors from the inner to the outer leaflet of the cytoplasmic membrane.
  Evidence for the pathway: by sequence model
Member: Peptidoglycan editing factor PgeF, gene pgeF (BB_0467), UniProt O51423, EC 3.5.-.-
  Cofactors: Cu(2+), Zn(2+)
  Location: Cytoplasm
  Function: Proofreading amidase that contributes to the maintenance of cell wall composition and integrity (By similarity). It prevents the mis-incorporation of both L-serine and glycine containing precursors into the peptidoglycan (PG) sacculi (By similarity). Acts by hydrolyzing UDP-N-acetylmuramoyl-L-serine (UDP-MurNAc-L-Ser) to release L-serine and UDP-N-acetylmuramoyl-glycine (UDP-MurNAc-Gly) to release glycine, thereby preventing the mis-incorporation of these amino acids into the PG and ensuring that only the correct PG precursor, UDP-MurNAc-L-Ala, is incorporated (By similarity).
  Evidence for the pathway: by similarity
